Pathway: 7-cyano-7-deazaguanine biosynthesis
Organism: Staphylococcus epidermidis (strain ATCC 12228 / FDA PCI 1200)

Class: Purine metabolism

Member: 7-cyano-7-deazaguanine synthase, gene queC (SE_0487), UniProt Q8CTH8, EC 6.3.4.20
  7-carboxy-7-carbaguanine + NH4(+) + 2 ATP => 7-cyano-7-carbaguanine + 2 AMP + 2 diphosphate + 2 H(+) [RHEA:27982]
  7-carboxy-7-carbaguanine + ATP + H(+) => 7-carboxyadenylyl-7-carbaguanine + diphosphate [RHEA:85175]
  7-carboxyadenylyl-7-carbaguanine + NH4(+) => 7-amido-7-carbaguanine + AMP + 2 H(+) [RHEA:85179]
  7-amido-7-carbaguanine + ATP => 7-iminomethyladenylyl-7-carbaguanine + diphosphate [RHEA:85183]
  7-iminomethyladenylyl-7-carbaguanine => 7-cyano-7-carbaguanine + AMP + H(+) [RHEA:85187]
  Cofactors: Zn(2+)
  Evidence for the pathway: by sequence model
